ANKZF1: innate immunity interactions
Curated in InnateDB. Organism: Homo sapiens.

- APP physically associates with ANKZF1 (physical association). protein array, PMID 21832049
- CTTN physically associates with ANKZF1 (physical association). two hybrid, PMID 16169070